GNA15
Organism: Homo sapiens
Identifier: P30679
Protein name: Guanine nucleotide-binding protein subunit alpha-15

Regulation collected from pathway and interaction resources:
1. F2R (Proteinase-activated receptor 1) activates GNA15 [HPRD, SIGNOR, SPIKE, Wang; PMID 10644723, 31160049, 16189514]
2. PRKCA (Protein kinase C alpha type) acts on GNA15 [HPRD, NetworKIN, PhosphoPoint, PhosphoSite, phosphoELM; PMID 12647293, 17570479]
3. AGTR1 (Type-1 angiotensin II receptor) activates GNA15 [SIGNOR, Wang; PMID 31160049]
4. BDKRB1 (B1 bradykinin receptor) activates GNA15 [SIGNOR, Wang; PMID 31160049]
5. BDKRB2 (B2 bradykinin receptor) activates GNA15 [SIGNOR, Wang; PMID 31160049]
6. CCKAR (Cholecystokinin receptor type A) activates GNA15 [SIGNOR, Wang; PMID 31160049]
7. CCKBR (Gastrin/cholecystokinin type B receptor) activates GNA15 [SIGNOR, Wang; PMID 31160049]
8. CHRM2 (Muscarinic acetylcholine receptor M2) activates GNA15 [HPRD, Wang; PMID 7797501]
9. CHRM3 (Muscarinic acetylcholine receptor M3) activates GNA15 [SIGNOR, Wang; PMID 31160049]
10. CHRM5 (Muscarinic acetylcholine receptor M5) activates GNA15 [SIGNOR; PMID 31160049]
11. CYSLTR1 (Cysteinyl leukotriene receptor 1) activates GNA15 [SIGNOR, Wang; PMID 31160049]
12. F2RL1 (Proteinase-activated receptor 2) activates GNA15 [SIGNOR; PMID 31160049]
13. F2RL2 (Proteinase-activated receptor 3) activates GNA15 [SIGNOR; PMID 31160049]
14. FFAR2 (Free fatty acid receptor 2) activates GNA15 [SIGNOR; PMID 31160049]
15. GALR2 (Galanin receptor type 2) activates GNA15 [SIGNOR; PMID 31160049]
16. GPR132 (Probable G protein-coupled receptor 132) activates GNA15 [SIGNOR; PMID 31160049]
17. HCRTR1 (Orexin/Hypocretin receptor type 1) activates GNA15 [SIGNOR; PMID 31160049]
18. HTR2C (5-hydroxytryptamine receptor 2C) activates GNA15 [SIGNOR, Wang; PMID 31160049]
19. LPAR1 (Lysophosphatidic acid receptor 1) activates GNA15 [SIGNOR; PMID 31160049]
20. LPAR3 (Lysophosphatidic acid receptor 3) activates GNA15 [SIGNOR, Wang; PMID 31160049]
21. MC3R (Melanocortin receptor 3) activates GNA15 [SIGNOR; PMID 31160049]
22. MCHR2 (Melanin-concentrating hormone receptor 2) activates GNA15 [SIGNOR; PMID 31160049]
23. NMUR2 (Neuromedin-U receptor 2) activates GNA15 [SIGNOR; PMID 31160049]
24. P2RY1 (P2Y purinoceptor 1) activates GNA15 [SIGNOR; PMID 31160049]
25. P2RY13 (P2Y purinoceptor 13) activates GNA15 [SIGNOR; PMID 31160049]
26. P2RY2 (P2Y purinoceptor 2) activates GNA15 [SIGNOR; PMID 31160049]
27. P2RY4 (P2Y purinoceptor 4) activates GNA15 [SIGNOR; PMID 31160049]
28. P2RY6 (P2Y purinoceptor 6) activates GNA15 [SIGNOR; PMID 31160049]
29. PMAIP1 (Phorbol-12-myristate-13-acetate-induced protein 1) activates GNA15 [SIGNOR; PMID 9988720]
30. TRHR (Thyrotropin-releasing hormone receptor) activates GNA15 [SIGNOR, Wang; PMID 9988720]
31. Signalling regulators without a cited paper, each activates GNA15: ADRA1A, ADRA1B, ADRA1D, AVPR1A, AVPR1B, CHRM1, CYSLTR2, ESR1, ESR2, F2RL3, GRM1, GRM5, GRPR, HRH1, HTR2A, HTR2B, LHCGR, LPAR2, LTB4R2, NTSR1, OXTR, PRKACA, PTAFR, PTGER1, PTGER3, PTGFR, TACR1, TACR2, TACR3 [Wang]
32. Signalling regulators without a cited paper, each acts on GNA15: PRKCB, PRKCD, PRKCE, PRKCG [HPRD, PhosphoSite, phosphoELM]
33. AR (Androgen receptor) regulates transcription of GNA15 [HTRIdb; PMID 20610535]
34. Phosphorylation at Ser336 by PRKCA [HPRD, KEA, PhosphoSite, phosphoELM; PMID 12647293, 17570479]; PRKCB [HPRD, PhosphoSite, phosphoELM]; PRKCG [HPRD, PhosphoSite, phosphoELM]; PRKCD [HPRD, PhosphoSite, phosphoELM]; PRKCE [HPRD, PhosphoSite, phosphoELM]
35. Binding partners, no direction known: CXCR1 [HPRD, SPIKE; PMID 9843397, 16189514]; CXCR2 [HPRD, SPIKE; PMID 9843397, 16189514]; RGS2 [HPRD, SPIKE; PMID 12885252, 16189514]; TTC1 [HPRD, InnateDB, Lit-BM-17, SPIKE; PMID 12748287, 16189514]

Intercellular roles and location: adhesion, cell adhesion, intracellular, plasma membrane
SIGNOR pathways: GPCR_HCC